# CBL (Cbl proto-oncogene)

Organism: Homo sapiens
Source: PhosphoSitePlus regulatory sites

Modified sites with a known effect (12):
- Y368 phosphorylation: IKVTQEQyELYCEMG | function: molecular association, regulation; protein conformation; enzymatic activity, induced | protein binding: EGFR (induced) | PMID 15117950
- Y371 phosphorylation: TQEQYELyCEMGSTF | function: protein degradation; molecular association, regulation; protein conformation; phosphorylation; enzymatic activity, induced | process: cell cycle regulation; apoptosis, altered; carcinogenesis, inhibited; apoptosis, induced; signaling pathway regulation; cell growth, altered | protein binding: EGFR (induced); SH3KBP1 (disrupted); EGFR (disrupted); CRK (induced); PIK3R1 (induced) | note: inhibits phosphorylation at other sites, regulates RTK signaling | PMID 10635327; 11448952; 11997497; 15117950; 20622007; 24469048; 33627783
- S619 phosphorylation: RELTNRHsLPFSLPS | function: molecular association, regulation | protein binding: 14-3-3 eta (induced) | PMID 11024037
- S623 phosphorylation: NRHSLPFsLPSQMEP | function: molecular association, regulation | protein binding: 14-3-3 eta (induced) | PMID 11024037
- S639 phosphorylation: PDVPRLGsTFSLDTS | function: molecular association, regulation | protein binding: 14-3-3 eta (induced) | PMID 11024037
- T640 phosphorylation: DVPRLGStFSLDTSM | function: protein stabilization; phosphorylation; neddylation | process: cell cycle regulation; DNA repair, induced; cell growth, inhibited; signaling pathway regulation | note: enhances TBRII neddylation, stabilization and signaling, induces SMAD2/3 phosphorylation | PMID 31315051
- S642 phosphorylation: PRLGSTFsLDTSMSM | function: molecular association, regulation | protein binding: 14-3-3 eta (induced) | PMID 11024037
- Y674 phosphorylation: SSSANAIySLAARPL | process: cell motility, altered | note: Cbl mutant Y674/700/731/735/774F was used in this experiment | PMID 15922744
- Y700 phosphorylation: EGEEDTEyMTPSSRP | function: protein degradation; molecular association, regulation; enzymatic activity, induced | process: cell growth, induced; cell motility, altered; signaling pathway regulation; cell growth, altered | protein binding: Src (induced); CRKL (induced); CRK (induced); PIK3CA (induced); VAV1 (induced) | note: The double mutant Y700/774F was used in this study; induces cytokine signaling; integrin-mediated platelet outside-in signaling leading to platelet spreading; Src induces Cbl phosphorylation inducing Cbl degredation and alters EGFR desensitization. | PMID 11997497; 12604776; 12881521; 15922744; 21967979; 33512474; 9988765
- Y731 phosphorylation: QQIDSCTyEAMYNIQ | function: activity, induced; protein degradation; molecular association, regulation; intracellular localization; protein conformation; enzymatic activity, induced; phosphorylation | process: cell growth, induced; cell motility, altered; signaling pathway regulation; cell growth, altered | protein binding: Src (induced); PIK3R1 (induced); PIK3CA (induced); CTNNA1 (induced) | note: ; integrin-mediated platelet outside-in signaling for clot retraction and platelet spreading, ; induces cytokine signaling | PMID 11994282; 12604776; 14739300; 15922744; 16844778; 21967979; 25784557; 33512474; 9890970; 9988765
- Y774 phosphorylation: SENEDDGyDVPKPPV | function: protein degradation; molecular association, regulation; enzymatic activity, induced; phosphorylation | process: cell growth, induced; cell motility, induced; cell adhesion, induced; cell motility, altered; signaling pathway regulation; cell growth, altered | protein binding: Src (induced); VEGFR2 (induced); CRKL (induced); CBL (induced); CRK (induced); PIK3CA (induced) | note: The double mutant Y700/774F was used in this study; CD93 binds to Cbl inducing phosphorylation on tyrosine 774 of CBL; induces cytokine signaling; integrin-mediated platelet outside-in signaling leading to platelet spreading; Src induces Cbl phosphorylation inducing Cbl degredation and alters EGFR desensitization. | PMID 11997497; 12604776; 15922744; 17372230; 21967979; 26848865; 33512474; 9988765
- S866 phosphorylation: SEIENLMsQGYSYQD | domain UBA | function: protein stabilization; phosphorylation; neddylation | process: cell cycle regulation; DNA repair, induced; cell growth, inhibited; signaling pathway regulation | note: enhances TBRII neddylation, stabilization and signaling, induces SMAD2/3 phosphorylation | PMID 31315051

Protein type: Adaptor/scaffold; EC 6.3.2.-; EC 6.3.2.19; Ligase; Motility/polarity/chemotaxis; Oncoprotein; UBIQUITIN LIGASE; Ubiquitin conjugating system; Ubiquitin ligase
UniProt: P22681
